2,6-Dioxo-6-phenylhexanoate (cpd02350) in ModelSEED biochemistry

formula C12H11O4, charge -1, mass 219.0; SMILES O=C([O-])C(=O)CCCC(=O)c1ccccc1; InChIKey WHAWELFEJQCZFJ-UHFFFAOYSA-M

KEGG C03750; MetaCyc 26-DIOXO-6-PHENYLHEXANOATE; ChEBI 57479

Formed in:
- NADPH + H+ + 2,6-Dioxo-6-phenylhexa-3-enoate => NADP + 2,6-Dioxo-6-phenylhexanoate (rxn02479, EC 1.3.1.40)
- NADPH + H+ + 2-hydroxy-6-oxo-6-phenyl-2,4-hexadienoate => NADP + 2,6-Dioxo-6-phenylhexanoate (rxn17221, EC 1.3.1.40)